Decreased, mucosal blood flow leads to Reduced, mucosal defense
Key event relationship 1535, AOP-Wiki
Upstream event: Decreased, mucosal blood flow
Downstream event: Reduced, mucosal defense

Part of:
- NSAID induced PTGS1 inactivation to gastric ulcer (AOP 227)